Organism: Streptococcus pyogenes

Sub-pathway: pyruvate from D-glyceraldehyde 3-phosphate
Step 1 of 5: Glyceraldehyde-3-phosphate dehydrogenase, gene gap, UniProt P0C0G6, EC 1.2.1.12
  D-glyceraldehyde 3-phosphate + phosphate + NAD(+) = (2R)-3-phospho-glyceroyl phosphate + NADH + H(+) [RHEA:10300]
  Location: Cytoplasm
  Function: Also binds human plasminogen.
  Function: Catalyzes the oxidative phosphorylation of glyceraldehyde 3-phosphate (G3P) to 1,3-bisphosphoglycerate (BPG) using the cofactor NAD. The first reaction step involves the formation of a hemiacetal intermediate between G3P and a cysteine residue, and this hemiacetal intermediate is then oxidized to a thioester, with concomitant reduction of NAD to NADH. The reduced NADH is then exchanged with the second NAD, and the thioester is attacked by a nucleophilic inorganic phosphate to produce BPG.
  Evidence for the pathway: curator inference

Pathway: glycolysis (carbohydrate degradation) in Streptococcus pyogenes.
